RTCB (Homo sapiens): relations recorded in Comparative Toxicogenomics Database
Pathway Commons computed the links between genes from records about chemicals. Many just mean that two genes share a chemical or a treatment in the cited papers.

RTCB has its expression controlled by FGF2 [PMID 37664457]; INS [PMID 28628672].
RTCB has its state changed by AQP7 [PMID 11972053, 32406909]; AQP9 [PMID 11972053, 19341753, 32406909]; AS3MT [PMID 28537708, 32406909]; CTSL [PMID 23968587, 32406909]; GSTO1 [PMID 16930657, 32406909]; OGA; PNP [PMID 12928150, 19248796, 32406909]; SLCO1B1 [PMID 16479312, 32406909].
RTCB is affected by 3-isobutyl-1-methyl-7H-xanthine [PMID 28628672]; 4,4'-sulfonyldiphenol [PMID 34186270]; Bisphenol B [PMID 34186270]; CGP 52608 [PMID 28238834]; FR900359 [PMID 37730182]; N(alpha)-methyl-L-tryptophan [PMID 31054353]; Resveratrol [PMID 23557933]; arsenite(3-) [PMID 32406909]; benzo[a]pyrene [PMID 27901495]; bisphenol A [PMID 34186270]; bisphenol F [PMID 28628672, 34186270]; cadmium atom [PMID 35301059]; clozapine [PMID 34122009]; dexamethasone [PMID 28628672]; enzyme inhibitor [PMID 23301498]; indometacin [PMID 28628672]; ivermectin [PMID 32959892]; lead(0) [PMID 19921347]; methylparaben [PMID 31745603]; ribonucleotide; sodium arsenite [PMID 33939924]; valproic acid [PMID 25064622, 25979313].
RTCB is in a complex with CAPRIN1; G3BP1; RORA.